# Calcium citrate Drug Metabolism (SMP0130613)

Organism: Homo sapiens
Category: Metabolite Pathway / Metabolic

## Description
Calcium citrate is a drug that is not metabolized by the human body as determined by current research and biotransformer analysis. Calcium citrate passes through the liver and is then excreted from the body mainly through the kidney.

## Proteins
Solute carrier organic anion transporter family member 1B1 (SLCO1B1, Q9Y6L6)

## Compounds and other labels in the diagram
Calcium; Citrate; Liver

## References
PMID 29126136, PMID 10358072, PMID 10601278, PMID 10644574